Regulon: GAT4 regulon
Species: Saccharomyces cerevisiae S288C
Database: Gene Ontology annotations (SGD)
Regulator gene: S000001452, Gat4p

Activated targets (1):
- ZRT1 (S000003224), high-affinity Zn(2+) transporter ZRT1: target of positive regulation of transcription by RNA polymerase II, direct assay, during or as part of cellular response to zinc ion starvation, PMID 10392447
